Target: CNTLN
Organism: Homo sapiens
Identifier: Q9NXG0
Protein name: Centlein

Regulation collected from pathway and interaction resources:
- Binding partners, no direction known: LAS2 [HINT, HuRI; PMID 33961781]

Intercellular roles and location: intracellular